(S,S)-butanediol degradation (PWY-6388)

Organism: Pseudomonas aeruginosa PAO1
Source: PAMDB

Proteins
2,3-butanediol dehydrogenase (PA4153)

Metabolites
NAD+; (S,S)-2,3-butanediol; (S)-acetoin; NADH; H+